alpha-D-fucopyranose (cpd24123) in ModelSEED biochemistry

formula C6H12O5, charge 0, mass 164.0; SMILES C[C@H]1O[C@H](O)[C@H](O)[C@@H](O)[C@H]1O; InChIKey SHZGCJCMOBCMKK-PHYPRBDBSA-N

Synonyms: alpha-D-fucose

MetaCyc CPD-14019

Formed in:
- H2O [inside] + ATP [inside] + alpha-D-fucopyranose [outside] => ADP [inside] + Phosphate [inside] + H+ [inside] + alpha-D-fucopyranose [inside] (rxn18417, EC 3.6.3.17)